Data on one enzyme class from the literature (BRENDA) (part 1 of 3)
Reaction: Naphthalene + NADH + H+ + O2 = (1R,2S)-1,2-dihydronaphthalene-1,2-diol + NAD+
Reaction and mechanism in Pseudomonas sp.: naphthalene + NADH + H+ + O2 = (1R,2S)-1,2-dihydronaphthalene-1,2-diol + NAD+ (proposed electron transport chain: NADH, ferredoxixinNAP reductase, ferredoxinNAP, terminal oxygenase ISPNAP) [Haigler 1990]
Natural substrates and products in Pseudomonas sp.: naphthalene + NADH + O2 -> (1R,2S)-1,2-dihydronaphthalene-1,2-diol + NAD+ (three-component dioxygenase, uses two proteins containing three redox centers to transfer electrons to the terminal oxygenase) [Haigler 1990]; naphthalene + NADH + O2 -> (1R,2S)-1,2-dihydronaphthalene-1,2-diol + NAD+ [Ensley 1983a, Ensley 1990]; naphthalene + NADH + O2 -> (1R,2S)-1,2-dihydronaphthalene-1,2-diol + NAD+ (genes coding for naphthalene dioxygenase: ndoA, ndoB and ndoC) [Kurkela 1988]; naphthalene + NADH + O2 -> (1R,2S)-1,2-dihydronaphthalene-1,2-diol + NAD+ (initial oxidative reaction in bacterial naphthalene catabolism) [Ensley 1982]; the enzyme is responsible for the initial catabolic reactions onto naphthothiophenes and dibenzothiophene [Matsui 2003]; naphthalene + NADH + H+ + O2 -> (1R,2S)-1,2-dihydronaphthalene-1,2-diol + NAD+ [Ferraro 2017, Yang 2014]
Substrates and products in Pseudomonas sp.: 6,7-dihydro-5H-benzocycloheptene + NADH + O2 -> (1R,2S)-cis-dihydroxybenzocycloheptane + NAD+ (naphthalene dioxygenase activity in cells induced by salicylate; product: enantiomeric excess greater than 98%) [Resnick 1996a]; naphthalene + NADH + O2 -> cis-(1R,2S)-1,2-dihydronaphthalene-1,2-diol + NAD+ (3 component enzyme system consisting of ferredoxinNAP reductase, ferredoxinNAP and oxygenase ISPNAP, ferredoxinNAP reductase reduces: 2,6-dichlorophenolindophenol, ferricyanide, nitro blue tetrazolium and cytochrome c, in the presence of FAD ferredoxinNAP reductase transfers electrons to ferredoxin) [Haigler 1990]; naphthalene + NADH + O2 -> cis-(1R,2S)-1,2-dihydronaphthalene-1,2-diol + NAD+ [Ensley 1983a, Ensley 1990, Kurkela 1988, Ensley 1982, Torok 1995]; naphthalene + NAD(P)H + O2 -> cis-(1R,2S)-1,2-dihydronaphthalene-1,2-diol + NAD(P)+ (50% activity with NADH compared to NADPH) [Ensley 1982]; 2-methoxynaphthalene + NADH + O2 -> (1R,2S)-dihydroxy-7-methoxy-1,2-dihydronaphthalene + NAD+ (naphtalene dioxygenase activity in whole cells and activity in E. coli cells expressing naphtalene dioxygenase; product: minor product (1R,2S)-dihydroxy-6-methoxy-1,2-dihydronaphthalene) [Whited 1994]; (1S)-indanol + NADH + O2 -> (1S)-indanol + trans-1,3-indandiol (recombinant enzyme; product: 85.5% indanol, 11.5% 1,3-indandiol, minor products: (1S)-indenol and 1-indanone) [Gibson 1995]; indan + NADH + H+ + O2 -> (1S)-indenol + (1S)-indanol + NAD+ (recombinant enzyme, enantiospecific monooxygenation; product: 20% indenol, 67.1% indanol, minor products: indene, 1-indanone and (1R,2S)-indandiol) [Gibson 1995]; indene + NADH + O2 -> (1S)-indenol + (1R,2S)-indandiol + NAD+ (recombinant enzyme; product: 57.9% indenol, 29.6% indandiol) [Gibson 1995]; 1,2-dihydronaphthalene + NADH + O2 -> cis-(1R,2S)-dihydroxy-1,2,3,4-tetrahydronaphthalene + cis-(1R,2S)-dihydroxy-1,2-dihydronaphthalene + NAD+ (naphthalene dioxygenase activity in cells induced by salicylate) [Torok 1995]; dibenzofuran + NADH + O2 -> (1R,2S)-cis-1,2-dihydroxy-1,2-dihydrodibenzofuran + (3S,4R)-cis-3,4-dihydroxy-3,4-dihydrodibenzofuran + NAD+ (naphthalene dioxygenase activity in cells induced by salicylate) [Torok 1995]; fluorene + NADH + O2 -> (3S,4R)-cis-3,4dihydroxy-3,4-dihydrofluorene + 9-fluorenol + NAD+ (naphthalene dioxygenase activity in cells induced by salicylate) [Torok 1995]; dibenzothiophene + NADH + O2 -> (1R,2S)-cis-1,2-dihydroxy-dihydrodibenzothiophene + dibenzothiophene sulfoxide (naphthalene dioxygenase activity in cells induced by salicylate; product: 84-87% (1R,2S)-cis-1,2-dihydroxy-dihydrodibenzothiophene, enantiomeric excess greater than 95%, 15% dibenzothiophene sulfoxide) [Resnick 1996b]
Substrates and products in Pseudomonas sp.: 9,10-dihydroanthracene + NADH + O2 -> cis-(1R,2S)-1,2-dihydroxy-1,2,9,10-tetrahydroanthracene + NAD+ (naphthalene dioxygenase activity in cells induced by salicylate; product: more than 95% yield, enantiomeric excess greater than 95%, minor product: 9-hydroxy-9,10-dihydroanthracene) [Resnick 1996c]; 9,10-dihydrophenanthrene + NADH + O2 -> cis-(3S,4R)-3,4-dihydroxy-3,4,9,10-tetrahydrophenanthrene + (S)-9-hydroxy-9,10-dihydrophenanthrene (naphthalene dioxygenase activity in cells induced by salicylate; product: 70% cis-(3S,4R)-3,4-dihydroxy-3,4,9,10-tetrahydrophenanthrene, enantiomeric excess greater than 95%, 30% (S)-9-hydroxy-9,10-dihydrophenanthrene) [Resnick 1996c]; styrene + NADH + O2 -> (R)-1-phenyl-1,2-ethanediol + NAD+ (recombinant enzyme system; product: 78.6% enantiomeric excess) [Lee 1996]; (R)-1-indanol + NADH + H+ + O2 -> cis-1,3-indandiol + (R)-3-hydroxy-1-indanone + cis-1,2,3-indantriol + NAD+ (activity in E. coli cells expressing recombinant naphthalene dioxygenase; product: 71% cis-1,3-indandiol, 18.2% (R)-3-hydroxy-1-indanone and 10.8% cis-1,2,3-indantriol) [Lee 1997]; (S)-1-indanol + NADH + H+ + O2 -> trans-(1S,3S)-indan-1,3-diol + (R)-3-hydroxy-1-indanone + NAD+ (activity in E. coli cells expressing recombinant naphthalene dioxygenase; product: 95.5% trans-(1S,3S)-indan-1,3-diol) [Lee 1997]; (S)-1-indenol + NADH + O2 -> syn-2,3-dihydroxy-1-indanol + anti-2,3-dihydroxy-1-indanol (recombinant enzyme system) [Lee 1997]; benzene + NADH + O2 -> H2O2 + cis-benzene-1,2-dihydrodiol + NAD+ (40-50% of O2 is reduced to H2O2 by an uncoupling reaction, only trace amounts of cis-benzene-1,2-dihydrodiol are formed) [Lee 1999]; 2-chlorophenol + NADH + O2 -> chlorohydroquinone + NAD+ [Lee 2006]; 3-chlorophenol + NADH + O2 -> chlorohydroquinone + 4-chlorocatechol + NAD+ [Lee 2006]; 4-chlorophenol + NADH + O2 -> 4-chlorocatechol + NAD+ [Lee 2006]; m-cresol + NADH + O2 -> methylhydroquinone + 3-methylcatechol + 4-methylcatechol + NAD+ [Lee 2006]; naphthalene + NAD(P)H + O2 -> cis-(1R,2S)-1,2-dihydronaphthalene-1,2-diol + NAD(P)+ [Lee 2006]; o-cresol + NADH + O2 -> methylhydroquinone + 3-methylcatechol + NAD+ [Lee 2006]; p-cresol + NADH + O2 -> 4-methylcatechol + NAD+ [Lee 2006]; phenol + NADH + O2 -> catechol + hydroquinone + NAD+ [Lee 2006]; 3-nitrotoluene + NADH + O2 -> 4-nitrobenzyl alcohol + NAD+ [Ferraro 2006]; anthracene + NADH + O2 -> (1R,2S)-1,2-dihydroanthracene-1,2-diol + (1S,2R)-1,2-dihydroanthracene-1,2-diol + NAD+ [Ferraro 2006]
Substrates and products in Pseudomonas sp.: biphenyl + NADH + O2 -> ? + NAD+ [Ferraro 2006]; naphthalene + NADH + O2 -> (1R,2S)-1,2-dihydronaphthalene-1,2-diol + NAD+ [Ferraro 2006]; phenanthrene + NADH + O2 -> (1R,2S)-1,2-dihydrophenanthrene-1,2-diol + (1S,2R)-1,2-dihydrophenanthrene-1,2-diol + (3R,4S)-3,4-dihydrophenanthrene-3,4-diol + (3S,4R)-3,4-dihydrophenanthrene-3,4-diol + NAD+ [Ferraro 2006]; naphthalene + NADH + H+ + O2 -> (1R,2S)-1,2-dihydronaphthalene-1,2-diol + NAD+ (the catalytic ferrous site is primed for the O2 reaction when substrate is bound in the active site in the presence of the reduced Rieske site. These structural changes ensure that two electrons and the substrate are present before the binding and activation of O2, which avoids the uncontrolled formation and release of reactive oxygen species) [Ohta 2008]; biotransformation of 2-pyridone- and 2-quinolone-derived compounds by recombinant whole-cells of Escherichia coli JM109(DE3)(pDTG141) expressing the naphthalene-dioxygenase system from Pseudomonas sp. NCIB 9816-4, using a series of N- and C-substituted derivatives. Among them, only the N-methyl substituted compounds are good substrates for a regio- and stereoselective dihydroxylation reaction leading to cis-dihydroxydihydro pyridone derivatives [Chopard 2008]; indole + ? -> 2,3-dihydroxy-2,3-dihydroindole + ? [Pathak 2009]; (2S)-flavanone + NADH + H+ + O2 -> 8-hydroxy-(2S)-flavanone + NAD+ + ? (no substrate for wild-type, substrate for mutants F224C, F224K, F224Q, F224Y; product: product has an oxygen atom directly attached to the aromatic ring. Upon completion of the dihydroxylation, the oxygen atom on the C-ring is believed to expel the 7-OH group through donation of its lone pair electrons and the charged intermediate. Once formed this readily re-aromatizes to provide 8-hydroxyflavanones or 8-hydroxyisoflavanones) [Seo 2013]; (3S)-isoflavanone + NADH + H+ + O2 -> 8-hydroxy-(3S)-isoflavanone + NAD+ + ? (no substrate for wild-type, substrate for mutants F224K, F224Y; product: product has an oxygen atom directly attached to the aromatic ring. Upon completion of the dihydroxylation, the oxygen atom on the C-ring is believed to expel the 7-OH group through donation of its lone pair electrons and the charged intermediate. Once formed this readily re-aromatizes to provide 8-hydroxyflavanones or 8-hydroxyisoflavanones) [Seo 2013]; naphthalene + NADH + H+ + O2 -> (1R,2S)-1,2-dihydronaphthalene-1,2-diol + NAD+ [Seo 2013]; 2-methylquinoline + NADH + H+ + O2 -> (5R,6S)-2-methyl-5,6-dihydroquinoline-5,6-diol + 2-methylquinolin-8-ol + NAD+ (product: 99% total conversion, giving 92% (5R,6S)-2-methyl-5,6-dihydroquinoline-5,6-diol and 8% 2-methylquinolin-8-ol) [Chopard 2012]
Substrates and products in Pseudomonas sp.: 3-methylisoquinoline + NADH + H+ + O2 -> cis-3-methyl-7,8-dihydroisoquinoline-7,8-diol + 3-methylisoquinolin-5-ol + NAD+ (product: 99% total conversion, giving 73% cis-3-methyl-7,8-dihydroisoquinoline-7,8-diol + 27% 3-methylisoquinolin-5-ol) [Chopard 2012]; 8-methylquinoline + NADH + H+ + O2 -> 5,6-dihydroquinolin-8-ylmethanol + (5R,6S)-8-methyl-5,6-dihydroquinoline-5,6-diol + NAD+ (product: 78% total conversion, giving 72% 5,6-dihydroquinolin-8-ylmethanol + 28% (5R,6S)-8-methyl-5,6-dihydroquinoline-5,6-diol) [Chopard 2012]; quinazoline + NADH + H+ + O2 -> (5R,6S)-5,6-dihydroquinazoline-5,6-diol + quinazolin-8-ol (product: 99% total conversion, givng 56% (5R,6S)-5,6-dihydroquinazoline-5,6-diol + 43% quinazolin-8-ol) [Chopard 2012]; quinoline + NADH + H+ + O2 -> (5R,6S)-5,6-dihydroquinoline-5,6-diol + quinolin-3-ol + NAD+ (product: 66% total conversion, giving 55% (5R,6S)-5,6-dihydroquinoline-5,6-diol and 35% quinolin-3-ol) [Chopard 2012]; quinoxaline + NADH + H+ + O2 -> (5R,6S)-5,6-dihydroquinoxaline-5,6-diol + NAD+ (product: exclusive product) [Chopard 2012]; 1-chloronaphthalene + NADH + H+ + O2 -> (1R,2S)-5-chloro-1,2-dihydronaphthalene-1,2-diol + (1S,2R)-8-chloro-1,2-dihydronaphthalene-1,2-diol + NAD+ [Ferraro 2017]; benzamide + NADH + H+ + O2 -> ? [Ferraro 2017]; ethylbenzene + NADH + H+ + O2 -> (S)-1-phenylethanol + (R)-1-phenylethanol + NAD+ [Ferraro 2017]; ethylphenyl sulfide + NADH + H+ + O2 -> (R)-ethylphenyl sulfoxide + NAD+ [Ferraro 2017]; indan + NADH + H+ + O2 -> (S)-1-indanol + (R)-1-indanol + NAD+ [Ferraro 2017]; indene + NADH + H+ + O2 -> (S)-1-indenol + (R)-1-indenol + NAD+ [Ferraro 2017]; indole-3-acetate + NADH + H+ + O2 -> ? [Ferraro 2017]; phenetole + NADH + H+ + O2 -> phenol + vinyloxybenzene + (S)-ethylphenyl sulfoxide + NAD+ [Ferraro 2017]; styrene + NADH + H+ + O2 -> (R)-1-phenylethane-1,2-diol + (S)-1-phenylethane-1,2-diol + NAD+ [Ferraro 2017]; thioanisole + NADH + H+ + O2 -> methyl phenyl sulfoxide + NAD+ [Ferraro 2017]
Cofactors in Pseudomonas sp.: FAD (1 mol FAD/mol enzyme in flavin-reconstituted protein) [Haigler 1990]; FAD (component A, ferredoxinNAP reductase is a flavoprotein, enzyme can use both FAD and FMN but exhibits slightly higher affinity for FAD) [Haigler 1990, Ensley 1983a]; FAD (addition enhances ferredoxinNAP reductase activity with all in vitro electron-acceptors, e.g. cytochrome c, 2,6-dichlorophenolindophenol, Nitroblue tetrazolium and ferricyanide) [Haigler 1990]; FMN (requirement, ferredoxinNAP reductase is a flavoprotein, enzyme can use both FAD and FMN but exhibits slightly higher affinity for FAD, addition stimulates dioxygenase activity by 53% of FAD-stimulation) [Haigler 1990]; NADH [Haigler 1990, Ensley 1990, Ensley 1982, Catterall 1971, Lee 2006, Ferraro 2006, Ferraro 2017, Yang 2014]; NADPH (ferredoxinNAP reductase) [Haigler 1990]; NADPH (can replace NADH with 39%) [Haigler 1990]; NADH (requirement, the oxygenase accepts two electrons from NADH, the reduction requires component A and C as mediators) [Ensley 1983a]; FAD [Ensley 1990]; spinach ferredoxin cannot replace ferredoxinNAP [Ensley 1990]; FAD (stimulates cytochrome c reduction by ferredoxinNAP reductase) [Ensley 1982]; FMN (stimulates cytochrome c reduction by ferredoxinNAP reductase) [Ensley 1982]; NADPH (less than 50% of the activity with NADH) [Ensley 1982]; NADPH [Catterall 1971, Lee 2006]; [2Fe-2S]-center [Ferraro 2017]
Metals and ions in Pseudomonas sp.: Fe2+ (component A, i.e. NADH-ferredoxinNAP reductase, of the multienzyme system is an iron-containing flavoprotein containing 1.8 g-atoms Fe2+ and 2 g-atoms sulfur) [Haigler 1990]; Fe2+ (component B, the terminal oxygenase ISPNAP is an iron-sulfur protein, oxidized ISPNAP binds naphthalene without conformational changes that affect its FeS-chromophores, ISPNAP contains 6 g-atom Fe2+ and 4 g-atom acid-labile sulfur per mol enzyme, the enzyme complex is not stimulated by exogenous Fe2+) [Ensley 1983a]; Fe2+ [Ensley 1990, Ensley 1982]; no significant activation by the addition of Fe2+, Fe3+, Zn2+, Mg2+ or Cu2+ [Ensley 1982]; Fe2+ (tightly bound Fe2+) [Catterall 1971]; Fe2+ (alpha subunit of terminal oxygenase ISPNAP contains a Rieske [2Fe-2S] center in one domain and a mono-nuclear iron in the catalytic domain) [Carredano 2000]; Iron a molecular oxygen species is bound to the mononuclear iron in a side-on fashion [Karlsson 2003]; Iron (the catalytic ferrous site is primed for the O2 reaction when substrate is bound in the active site in the presence of the reduced Rieske site. These structural changes ensure that two electrons and the substrate are present before the binding and activation of O2, which avoids the uncontrolled formation and release of reactive oxygen species) [Ohta 2008]
Activators (+) in Pseudomonas sp.: ferricyanide (activation, direct reduction by reductaseNAP in the presence of NADH in vitro) [Haigler 1990]
Inhibitors (-) in Pseudomonas sp.: 1,10-phenanthroline (10 mM, 63% inhibition of ferredoxinNAP reductase) [Haigler 1990]; 4-chloromercuribenzoate (0.0005 mM, 94% inhibition of ferredoxinNAP reductase) [Haigler 1990]; iodoacetate (10 mM, 50% inhibition of ferredoxinNAP reductase) [Haigler 1990]; N-ethylmaleimide (2 mM, 30% inhibition of ferredoxinNAP reductase) [Haigler 1990]; NaN3 (40 mM, 46% inhibition of ferredoxinNAP reductase) [Haigler 1990]; H2O2 (0.4 mM, complete inactivation of reduced terminal dioxygenase ISPNAP after 10 min in the absence of ferrous iron) [Lee 1999]
KM in Pseudomonas sp.: 0.3 mM for indole (from indigo formation of whole cells) [Pathak 2009]
Specific activity in Pseudomonas sp.: 397 µmol/min/mg (cytochrome c reduction by ferredoxinNAP reductase) [Haigler 1990]; 1.37 µmol/min/mg (in the presence of partially purified components A and C of the 3 component enzyme system plus FAD) [Ensley 1983a]
Localisation in Pseudomonas sp.: cytoplasm [Haigler 1990, Ensley 1983a, Ensley 1990, Ensley 1982]
Variants in Pseudomonas sp.: D362A (mutation in alpha subunit of terminal dioxygenase ISPNAP, no activity with naphthalene, biphenyl and phenanthrene) [Parales 2000]; F202L (mutation in alpha subunit of terminal dioxygenase ISPNAP, no activity with naphthalene, biphenyl and phenanthrene) [Parales 2000]; F202V (mutation in alpha subunit of terminal dioxygenase ISPNAP, similar activity with naphthalene, biphenyl and phenanthrene as wild-type) [Parales 2000]; F352L (mutation in alpha subunit of terminal dioxygenase ISPNAP, similar activity with naphthalene, biphenyl and phenanthrene as wild-type, major product of biphenyl oxidation: biphenyl-3,4-dihydrodiol instead of biphenyl-2,3-dihydrodiol) [Parales 2000]; F352V (mutation in alpha subunit of terminal dioxygenase ISPNAP, similar activity with naphthalene, biphenyl and phenanthrene as wild-type, product of biphenyl oxidation: 96% biphenyl-3,4-dihydrodiol instead of biphenyl-2,3-dihydrodiol) [Parales 2000]; M366W (mutation in alpha subunit of terminal dioxygenase ISPNAP, similar activity with naphthalene, biphenyl and phenanthrene as wild-type) [Parales 2000]; N201A (mutation in alpha subunit of terminal dioxygenase ISPNAP, similar activity with naphthalene as wild-type, very weak activity with biphenyl) [Parales 2000]; N201Q (mutation in alpha subunit of terminal dioxygenase ISPNAP, similar activity with naphthalene, biphenyl and phenanthrene as wild-type) [Parales 2000]; N201S (mutation in alpha subunit of terminal dioxygenase ISPNAP, similar activity with naphthalene, biphenyl and phenanthrene as wild-type) [Parales 2000]; T351N (mutation in alpha subunit of terminal dioxygenase ISPNAP, similar activity with naphthalene, biphenyl and phenanthrene as wild-type) [Parales 2000]; T351R (mutation in alpha subunit of terminal dioxygenase ISPNAP, similar activity with naphthalene, biphenyl and phenanthrene as wild-type) [Parales 2000]; T351S (mutation in alpha subunit of terminal dioxygenase ISPNAP, similar activity with naphthalene, biphenyl and phenanthrene as wild-type) [Parales 2000]; V260A (mutation in alpha subunit of terminal dioxygenase ISPNAP, similar activity with naphthalene, biphenyl and phenanthrene as wild-type) [Parales 2000]; V260L (mutation in alpha subunit of terminal dioxygenase ISPNAP, similar activity with naphthalene, biphenyl and phenanthrene as wild-type) [Parales 2000]; V260N (mutation in alpha subunit of terminal dioxygenase ISPNAP, similar activity with naphthalene, biphenyl and phenanthrene as wild-type) [Parales 2000]
Variants in Pseudomonas sp.: W316A (mutation in alpha subunit of terminal dioxygenase ISPNAP, similar activity with naphthalene, biphenyl and phenanthrene as wild-type) [Parales 2000]; W358A (mutation in alpha subunit of terminal dioxygenase ISPNAP, very low activity with naphthalene and biphenyl) [Parales 2000]; F352V (mutation changes the product regioselectivities for naphthalene, phenanthrene, and biphenyl) [Ferraro 2006]; F224A (6.8% of wild-type activity with substrate naphthalene) [Seo 2013]; F224C (9.1% of wild-type activity with substrate naphthalene) [Seo 2013]; F224D (85.2% of wild-type activity with substrate naphthalene) [Seo 2013]; F224E (94.7% of wild-type activity with substrate naphthalene) [Seo 2013]; F224G (2.1% of wild-type activity with substrate naphthalene) [Seo 2013]; F224H (92% of wild-type activity with substrate naphthalene) [Seo 2013]; F224I (41.9% of wild-type activity with substrate naphthalene) [Seo 2013]; F224K (95.3% of wild-type activity with substrate naphthalene) [Seo 2013]; F224L (92.58% of wild-type activity with substrate naphthalene) [Seo 2013]; F224M (97.5% of wild-type activity with substrate naphthalene) [Seo 2013]; F224N (94.7% of wild-type activity with substrate naphthalene) [Seo 2013]; F224P (15.1% of wild-type activity with substrate naphthalene) [Seo 2013]; F224Q (20.4% of wild-type activity with substrate naphthalene) [Seo 2013]; F224R (0.7% of wild-type activity with substrate naphthalene) [Seo 2013]; F224S (2% of wild-type activity with substrate naphthalene) [Seo 2013]; F224T (4.9% of wild-type activity with substrate naphthalene) [Seo 2013]; F224V (13.2% of wild-type activity with substrate naphthalene) [Seo 2013]; F224W (91.8% of wild-type activity with substrate naphthalene) [Seo 2013]; F224Y (97% of wild-type activity with substrate naphthalene) [Seo 2013]
Subunits in Pseudomonas sp.: monomer (1 * 36000, ferredoxinNAP reductase, SDS-PAGE) [Haigler 1990]; tetramer (alpha2beta2 2 * 55000 + 2 * 20000, terminal oxygenase ISPNAP, SDS-PAGE) [Ensley 1983a]
Molecular weight in Pseudomonas sp.: three component enzyme system consisting of: component A, i.e. ferredoxinNAP reductase, component B, i.e. terminal oxygenase ISPNAP, and component C, i.e. ferredoxinNAP [Haigler 1990, Ensley 1983a]; 34900 Da (ferredoxinNAP reductase, native PAGE) [Haigler 1990]; 36000 Da (1 * 36000, ferredoxinNAP reductase, SDS-PAGE) [Haigler 1990]; 37000 Da (ferredoxinNAP reductase, gel filtration) [Haigler 1990]; 37100 Da (ferredoxinNAP reductase, deduced from amino acid sequence) [Haigler 1990]; 20000 Da (alpha2beta2 2 * 55000 + 2 * 20000, terminal oxygenase ISPNAP, SDS-PAGE) [Ensley 1983a]; 55000 Da (alpha2beta2 2 * 55000 + 2 * 20000, terminal oxygenase ISPNAP, SDS-PAGE) [Ensley 1983a]; 158000 Da (component B, i.e. oxygenase ISPNAP, gel filtration) [Ensley 1983a]
pH optimum in Pseudomonas sp.: ferredoxin reductaseNAP, pI: 6.3 [Haigler 1990]; 7.5 (assay at) [Ensley 1983a, Ensley 1990]
Thermal stability in Pseudomonas sp.: 25 °C (room temperature, ferredoxinNAP reductase, t1/2: 8 h) [Haigler 1990]
Stability in Pseudomonas sp.: purification of reductase leads to significant loss of flavin cofactor [Haigler 1990]; 10% ethanol and 10% glycerol are required for stability [Ensley 1983a, Ensley 1990, Ensley 1982]; DTT stabilizes [Ensley 1983a, Ensley 1982]; dialysis inactivates rapidly, NaBH4 and dithioerythritol restore activity [Catterall 1971]; dilution inactivates rapidly, NaBH4 and dithioerythritol restore activity [Catterall 1971]
Storage in Pseudomonas sp.: -20°C, ferredoxinNAP reductase, 1 month, minimal loss of activity, prolonged storage leads to precipitation when preparation is heated above 5°C [Haigler 1990]; 0-5°C, ferredoxinNAP reductase, 5 days, 30% loss of activity [Haigler 1990]
Crystal structure in Pseudomonas sp.: vapor diffusion, equal volume of enzyme solution, 30 mg/ml, and reservoir solution, 2 M ammonium sulfate, 2-3% dioxane in 50 mM Mes, pH 6.0, mixed on a cover slip, deep red crystals, refinement of X-ray structure at 2.25 A resolution [Carredano 2000]; hanging drop vapour diffusion method [Ferraro 2006]; modeling of structure with naphthalene bound at the active site. The mononuclear iron is coordinated by amino acid residues His208, His213, and Asp362 and a dioxygen molecule is bound in a side-on fashion. The substrate, naphthalene, is found 2.7 to 3.0 A below the dioxygen molecule and is confined in a small substrate binding site which is surrounded by several hydrophobic residues. The amino acid residues with aromatic side chains, including Phe224, Phe202, Phe352, Trp358, and His295 form a small, but rigid, substrate binding site [Seo 2013]; hanging drop vapor diffusion method, using 1.9-2.2 M ammonium sulfate, 4-6% (w/v) dioxane, 100 mM MES, pH 5.0-5.8 [Ferraro 2017]
Cloning in Pseudomonas sp.: strain NCIB 9816, nahA-gene containing ndoA, ndoB and ndoC is inserted into plasmid pT7-5, transferred to and expressed in Escherichia coli HB101 [Kurkela 1988]; expression of ferredoxinNAP reductase, ferredoxinNAP and ISPNAP in Escherichia coli JM 109 [Gibson 1995]; expressed in Escherichia coli strain K-12 [Lee 2006]; expressed in Escherichia coli DH5alpha cells [Ferraro 2006]; expression in Escherichia coli [Chopard 2012]; expressed in Escherichia coli DE3 Star cells [Ferraro 2017]
Purification in Pseudomonas sp.: ferredoxinNAP reductase, Blue Sepharose, DEAE-cellulose [Haigler 1990, Ensley 1990]; component B i.e. the terminal oxygenase ISPNAP, DEAE-Sephadex, DEAE-cellulose, octyl-Sepharose, presence of 10% ethanol and 10% glycerol is required to maintain stability [Ensley 1983a, Ensley 1990]; purification of ferredoxinNAP reductase, ferredoxinNAP and ISPNAP [Ensley 1990, Ensley 1982]; affinity chromatography separates the reductase from the two other enzyme components [Ensley 1982]; Q-Sepharose FF column chromatography and 1 hydroxyapatite ion-exchange column chromatography [Ferraro 2006]; Q Sepharose column chromatography, octyl Sepharose column chromatography, and hydroxyapatite ion-exchange column chromatography [Ferraro 2017]

Enzyme: EC 1.14.12.12: naphthalene 1,2-dioxygenase.
Class: Oxidoreductases > Acting on paired donors, with incorporation or reduction of molecular oxygen > With NADH or NADPH as one donor, and incorporation of two atoms of oxygen into the other donor
Synonyms: NAG, NAHA, nahAc, naphthalene 1,2-dioxygenase, naphthalene dioxygenase, naphthalene oxygenase, NDO, oxygenase, naphthalene di-
KEGG pathways: Microbial metabolism in diverse environments; Naphthalene degradation; Polycyclic aromatic hydrocarbon degradation
MetaCyc pathways: fluorene degradation I; fluorene degradation II; indican biosynthesis; indigo biosynthesis; naphthalene degradation (aerobic); toluene degradation II (aerobic) (via 4-methylcatechol)
Protein in Pseudomonas sp.: strain NCIB 9816/11, naphthalene dihydrogenase mutant derived from strain NCIB 9816-4 oxidizing naphthalene to cis-(1R,2S)-dihydroxy-1,2-dihydronaphthalene [Resnick 1996a, Whited 1994, Gibson 1995, Torok 1995, Resnick 1996b, Resnick 1996c, Lee 1996, Lee 1997, Lee 1999, Parales 2000, Carredano 2000]; studied in [Haigler 1990, Ensley 1983a, Ensley 1990, Kurkela 1988, Ensley 1982, Catterall 1971, Matsui 2003, Karlsson 2003, Lee 2006, Ferraro 2006, Pathak 2009, Seo 2013, Chopard 2012, Yang 2014]; NCIB 9816-4 [Ohta 2008]; NCIB 9816-4. Enzyme is recombinantly expressed in Escherichia coli [Chopard 2008]; doxB (P0A111) [Ferraro 2017]
Names used in Pseudomonas sp.: naphthalene dioxygenase [Lee 2006, Pathak 2009]; NDO [Lee 2006, Ferraro 2006, Ferraro 2017]

References:
[Resnick 1996a] Resnick, S.M.; Gibson, D.T. Oxidation of 6,7-dihydro-5H-benzocycloheptene by bacterial strains expressing naphthalene dioxygenase, biphenyl dioxygenase, and toluene dioxygenase yields homochiral mono-ol or cis-diol enantiomers as major products (1996), Appl. Environ. Microbiol., 62, 1364-1368.
[Haigler 1990] Haigler, B.E.; Gibson, D.T. Purification and properties of NADH-ferredoxinNAP reductase, a component of naphthalene dioxygenase from Pseudomonas sp. strain NCIB 9816 (1990), J. Bacteriol., 172, 457-464.
[Ensley 1983a] Ensley, B.D.; Gibson, D.T. Naphthalene dioxygenase: purification and properties of a terminal oxygenase component (1983), J. Bacteriol., 155, 505-511.
[Ensley 1990] Ensley, B.D.; Haigler, B.E. Naphthalene dioxygenase from Pseudomonas NCIB 9816 (1990), Methods Enzymol., 188, 46-52.
[Kurkela 1988] Kurkela, S.; Lehväslaiho, H.; Palva, E.T.; Teeri, T.H. Cloning, nucleotide sequence and characterization of genes encoding naphthalene dioxygenase of Pseudomonas putida strain NCIB9816 (1988), Gene, 73, 355-362.
[Ensley 1982] Ensley, B.D.; Gibson, D.T.; Laborde, A.L. Oxidation of naphthalene by a multicomponent enzyme system from Pseudomonas sp. strain NCIB 9816 (1982), J. Bacteriol., 149, 948-954.
[Catterall 1971] Catterall, F.A.; Williams, P.A. Some properties of the naphthalene oxygenase from Pseudomonas sp. NCIB 9816 (1971), J. Gen. Microbiol., 67, 117-124.
[Whited 1994] Whited, G.M.; Downie, J.C.; Hudlicky, T.; Fearnley, S.P.; Dudding, t.C.; Olivo, H.F.; Parker, D. Oxidation of 2-methoxynaphthalene by toluene, naphthalene and biphenyl dioxygenases: structure and absolute stereochemistry of metabolites (1994), Bioorg. Med. chem., 2, 727-734.
[Gibson 1995] Gibson, D.T.; Resnick, S.M.; Lee, K.; Brand, J.M.; Torok, D.S.; Wackett, L.P.; Schocken, M.J.; Haigler, B.E. Desaturation, dioxygenation, and monooxygenation reactions catalyzed by naphthalene dioxygenase from Pseudomonas sp. strain 9816-4 (1995), J. Bacteriol., 177, 2615-2621.
[Torok 1995] Torok, D.S.; Resnick, S.M.; Brand, J.M.; Cruden, D.L.; Gibson, D.T. Desaturation and oxygenation of 1,2-dihydronaphthalene by toluene and naphthalene dioxygenase (1995), J. Bacteriol., 177, 5799-5805.
[Resnick 1996b] Resnick, S.M.; Gibson, D.T. Regio- and stereospecific oxidation of fluorene, dibenzofuran, and dibenzothiophene by naphthalene dioxygenase from Pseudomonas sp. strain NCIB 9816-4 (1996), Appl. Environ. Microbiol., 62, 4073-4080.
[Resnick 1996c] Resnick, s.M.; Gibson, D.T. Regio- and stereospecific oxidation of 9,10-dihydroanthracene and 9,10-dihydrophenanthrene by naphthalene dioxygenase: structure and absolute stereochemistry of metabolites (1996), Appl. Environ. Microbiol., 62, 3355-3359.
[Lee 1996] Lee, K.; Gibson, D.T. Stereospecific dihydroxylation of the styrene vinyl group by purified naphthalene dioxygenase from Pseudomonas sp. strain NCIB 9816-4 (1996), J. Bacteriol., 178, 3353-3356.
[Lee 1997] Lee, K.; Resnick, S.M.; Gibson, D.T. Stereospecific oxidation of (R)- and (S)-1-indanol by naphthalene dioxygenase from Pseudomonas sp. strain NCIB 9816-4 (1997), Appl. Environ. Microbiol., 63, 2067-2070.
[Lee 1999] Lee, K Benzene-induced uncoupling of naphthalene dioxygenase activity and enzyme inactivation by production of hydrogen peroxide (1999), J. Bacteriol., 181, 2719-2725.
[Parales 2000] Parales, R.E.; Lee, K.; Resnick, S.M.; Jiang, H.; Lessner, D.J.; Gibson, D.T Substrate specificity of naphthalene dioxygenase: effect of specific amino acids at the active site of the enzyme (2000), J. Bacteriol., 182, 1641-1649.
[Carredano 2000] Carredano, E.; Karlsson, A.; Kauppi, B.; Choudhury, D.; Parales, R.E.; Parales, J.V.; Lee, K.; Gibson, D.T.; Eklund, H.; Ramaswamy, S. Substrate binding site of naphthalene 1,2-dioxygenase: functional implications of indole binding (2000), J. Mol. Biol., 296, 701-712.
[Matsui 2003] Matsui, T.; Tanaka, Y.; Maruhashi, K.; Kurane, R. Naphtho[1,2-b]thiophene degradation by Pseudomonas sp. HKT554: involvement of naphthalene dioxygenase (2003), Curr. Microbiol., 46, 39-42.
[Karlsson 2003] Karlsson, A.; Parales, J.V.; Parales, R.E.; Gibson, D.T.; Eklund, H.; Ramaswamy, S. Crystal structure of naphthalene dioxygenase: side-on binding of dioxygen to iron (2003), Science, 299, 1039-1042.
[Lee 2006] Lee, K. p-hydroxylation reactions catalyzed by naphthalene dioxygenase (2006), FEMS Microbiol. Lett., 255, 316-320.
[Ferraro 2006] Ferraro, D.J.; Okerlund, A.L.; Mowers, J.C.; Ramaswamy, S. Structural basis for regioselectivity and stereoselectivity of product formation by naphthalene 1,2-dioxygenase (2006), J. Bacteriol., 188, 6986-6994.
[Ohta 2008] Ohta, T.; Chakrabarty, S.; Lipscomb, J.D.; Solomon, E.I. Near-IR MCD of the nonheme ferrous active site in naphthalene 1,2-dioxygenase: correlation to crystallography and structural insight into the mechanism of Rieske dioxygenases (2008), J. Am. Chem. Soc., 130, 1601-1610.
[Chopard 2008] Chopard, C.; Azerad, R.; Prange, T. Naphthalene-dioxygenase-catalyzed cis-dihydroxylation of azaarene derivatives. Part 1: 2-Pyridones and 2-quinolones (2008), J. Mol. Catal. B, 50, 53-60.
[Pathak 2009] Pathak, H.; Madamwar, D. Biosynthesis of indigo dye by newly isolated naphthalene-degrading strain Pseudomonas sp. HOB1 and its application in dyeing cotton fabric (2009), Appl. Biochem. Biotechnol., 160, 1616-1626.
[Seo 2013] Seo, J.; Ryu, J.Y.; Han, J.; Ahn, J.H.; Sadowsky, M.J.; Hur, H.G.; Chong, Y. Amino acid substitutions in naphthalene dioxygenase from Pseudomonas sp. strain NCIB 9816-4 result in regio- and stereo-specific hydroxylation of flavanone and isoflavanone (2013), Appl. Microbiol. Biotechnol., 97, 693-704.
[Chopard 2012] Chopard, C.; Bertho, G.; Prange, T. Naphthalene-dioxygenase catalysed cis-dihydroxylation of bicyclic azaarenes (2012), RSC Adv., 2, 605-615.
[Ferraro 2017] Ferraro, D.J.; Okerlund, A.; Brown, E.; Ramaswamy, S. One enzyme, many reactions structural basis for the various reactions catalyzed by naphthalene 1,2-dioxygenase (2017), IUCrJ, 4, 648-656 .
[Yang 2014] Yang, Y.; Wang, J.; Liao, J.; Xie, S.; Huang, Y. Distribution of naphthalene dioxygenase genes in crude oil-contaminated soils (2014), Microb. Ecol., 68, 785-793 .